Organism: Homo sapiens

Regulation collected from pathway and interaction resources:
- E2F4 (Transcription factor E2F4) regulates transcription of [this gene product] [JASPAR, PAZAR, DoRothEA confidence C; PMID 21247883]
- EGR1 (Early growth response protein 1) regulates transcription of [this gene product] [HOCOMOCO, JASPAR, PAZAR, DoRothEA confidence C; PMID 20690147]
- ESR2 (Estrogen receptor beta) regulates transcription of [this gene product] [PAZAR; PMID 21235772]

Intercellular roles and location: cell surface, receptor, transmembrane

Target: GPR157
Identifier: Q5UAW9
Protein name: G protein-coupled receptor 157